Response
Organism: Homo sapiens
Source: UniProt tissue, tissue

Members (9):
AKR1B1, CXCL10, FOXM1, LMNA, MMP28, MYLK, SPEG, TCN1, ZNF521